# Prdm8 (PR domain containing 8)

Organism: Mus musculus
Source: TRRUST v2
Content: regulatory links found by sentence-based text mining and checked by hand

Repressed targets (1):
- Cdh11 (cadherin 11): PMID 22284184
